Immunoglobulin superfamily member 5 (gene IGSF5, UniProt Q9NSI5, HMDBP07740, locus 21q22.2); also called IgSF5, JAM-4, Junctional adhesion molecule 4

Organism: Homo sapiens
Location: Cell membrane; Single-pass membrane protein; Cell junction; tight junction
Specific function: Provides, together with MAGI1, an adhesion machinery at tight junctions, which may regulate the permeability of kidney glomerulus and small intestinal epithelial cells. Mediates calcium-independent homophilic cell adhesion. In testis, it may function as a cell adhesion molecule rather than a tight-junction protein. It may participate in the adhesion between spermatogonia- spermatogonia, spermatogonia-Sertoli cells, and Sertoli cells- Sertoli cells
Domains: I-set (PF07679)

Associated metabolites:
Calcium

References:
PMID 14702039, PMID 10830953